Biosynthesis of PC (via PE methylation)
=======================================

LIPID MAPS lipid pathway, Mus musculus gene symbols.

Start: LPA [1-acyl-sn-glycero-3-phosphate], LMGP10050000, formed by Gpam
1. LPA => PA [1,2-diacyl-sn-glycero-3-phosphate], LMGP10010000; enzyme: Agpat4, Agpat6
2. PA => 1,2-DG [1,2-diacyl-sn-glycerol], LMGL02010000; enzyme: Ppap2a
3. 1,2-DG => PE [1,2-diacyl-sn-glycero-3-phosphoethanolamine], LMGP02010000; enzyme: Cept1
4. PE => PE-NMe [1,2-diacyl-sn-glycero-3-phospho-(N-methyl)-ethanolamine], LMGP0201AA00; enzyme: Pemt
5. PE-NMe => PE-NMe2 [1,2-diacyl-sn-glycero-3-phospho-(N-dimethyl)-ethanolamine], LMGP0201AB00; enzyme: Pemt
6. PE-NMe2 => PC [1,2-diacyl-sn-glycero-3-phosphocholine], LMGP01010000; enzyme: Pemt